Paper: A novel dysregulated pathway-identification analysis based on global influence of within-pathway effects and crosstalk between pathways. Junwei Han, et al. J R Soc Interface. 2015 Jan 6;12(102):20140937. PMC4277084
Text mining of the figure suggests these Homo sapiens genes: AMT, MPST, FBXW11, TST, APC2, ACY3, ADCY1, PAEP, MECOM, ASAP2, CS, PPARD, GNA11, MITF, ACADS, EHHADH, ASS1, PPARG, IL10, DMBX1, JAK3, RXRA, OR10S1, CRLS1, PPARA, LEP, OXCT1, DLD, PTPRB, GNAL, HMGCL, PTS, IGF1R
